# 3-dehydroquinate dehydratase (aroQ1, PA4846); also called aroD1

Organism: Pseudomonas aeruginosa PAO1
Location: Cytoplasmic
General function: shikimate metabolic process, aromatic amino acid family biosynthetic process
Specific function: 3-dehydroquinate dehydratase activity